AP2A1: pathway-derived functional interactions
Reactome functional interaction network. Organism: Homo sapiens.

AP2A1 acts on [activation, same complex, shared input] WNT5A.
AP2A1 acts on [activation] FZD2, FZD5, ROR2.
AP2A1 inhibits (-) [inhibition, same complex, shared input] CD3D, CD3G, CD4, CFTR, IGF2R, IL7R, KIAA0319, M6PR, SCARB2, SLC18A3, SLC2A8, TF, TFRC, TGOLN2, VAMP4.
AP2A1 is acted on by [activation] ARF6, ARFGAP1.
AP2A1 is acted on by [catalysis, same complex, shared input] MAPK1, RPS6KA1, RPS6KA2, RPS6KA3, RPS6KA4, RPS6KA5, RPS6KA6.
AP2A1 is acted on by [catalysis] DNAL4, PRKCA, PRKCB, PRKCG.
AP2A1 is functionally linked, without direction, to [same complex, shared input] AAK1, ACTA1, ACTA2, ACTB, ACTBL2, ACTC1, ACTG1, ACTG2, ACTR2, ACTR3, ADRB2, AGFG1, AMPH, AP2A2, AP2B1, AP2M1, AP2S1, APOB, AREG, ARPC1A, ARPC2, ARPC3, ARPC4, ARPC5, ARRB1, ARRB2, ATP6V1H, AVP, AVPR2, BIN1, BTC, CBL, CD74, CD8B, CHRM2, CLTA, CLTB, CLTC, CLTCL1, CTTN, DAB2, DNAJC6, DNM1, DNM2, DVL2, EFNB1, EFNB2, EFNB3, EGF, EGFR, EPGN, EPHB1, EPHB2, EPHB3, EPHB4, EPHB6, EPS15L1, EREG, FCHO1, FCHO2, FNBP1, FNBP1L, FZD4, GAK, GAPVD1, GRB2, HBEGF, HGS, HIP1, HIP1R, HLA-DPA1, HLA-DPB1, HLA-DQA1, HLA-DQA2, HLA-DQB1, HLA-DQB2, HLA-DRA, HLA-DRB1, HLA-DRB3, HLA-DRB4, HLA-DRB5, HSPA8, HTT, ITSN1, KIF4A, KIF4B, L1CAM, LDLR, LDLRAP1, LRP2, NECAP1, NGF, NTRK1, OCRL, PACSIN2, PCSK9, PICALM, PIK3C2A, RAB5A, REPS1, REPS2, RPS27A, SGIP1, SH3GL2, SH3KBP1, SNX9, STAM, STAM2, STON2, SYNJ1, SYNJ2, SYT1, SYT2, SYT9, TGFA, TRIP10, UBA52, UBB, UBC, VAMP2, VAMP3, VAMP7, VAMP8, VLDLR, WASL.
AP2A1 is functionally linked, without direction, to [same complex] ARPC1B, ARPC5L, DPYSL2, NUMB.
AP2A1 is functionally linked, without direction, to [shared input] GRIA1, GRIA2, GRIA3, GRIA4, GRIP1, GRIP2, PICK1.
AP2A1 is inhibited by (-) [inhibition, same complex, shared input] EPN1, EPN2, EPS15.
AP2A1 is inhibited by (-) [inhibition] UBQLN2.